One subsystem of OptFlux repository model iOG654, a genome-scale metabolic model of Natronomonas pharaonis: 19 reactions.
The model file names no subsystems; reactions are grouped by the subsystem or pathway that their identifiers have in BiGG, VMH, KEGG or MetaCyc, so a group may be only a fragment of its pathway.

reaction | equation | compartment | EC | gene rule | PMID
Ethanol:NAD+ oxidoreductase | Ethanol + NAD+ ⇌ Acetaldehyde + NADH + H+ | intracellular | - | - | -
Acetaldehyde:NAD+ oxidoreductase | Acetaldehyde + NAD+ + H2O → Acetate + NADH + 2 H+ | intracellular | - | - | -
Acetate:CoA ligase (ADP-forming) | ATP + Acetate + CoA → ADP + Acetyl-CoA + Orthophosphate | intracellular | - | - | -
1.2.7.1 | Oxidized ferredoxin + Pyruvate + CoA ⇌ Reduced ferredoxin + Acetyl-CoA + CO2 | intracellular | - | - | -
Acetate:CoA ligase (AMP-forming) | ATP + Acetate + CoA → AMP + Pyrophosphate + Acetyl-CoA + H+ | intracellular | - | - | -
alpha-D-Glucose 1-phosphate 1,6-phosphomutase | D-Glucose 1-phosphate ⇌ alpha-D-Glucose 6-phosphate | intracellular | - | - | -
alpha-D-Glucose 6-phosphate ketol-isomerase | alpha-D-Glucose 6-phosphate ⇌ beta-D-Glucose 6-phosphate | intracellular | - | - | -
beta-D-Glucose 6-phosphate ketol-isomerase | beta-D-Glucose 6-phosphate ⇌ D-Fructose 6-phosphate | intracellular | - | - | -
alpha-D-Glucose 6-phosphate ketol-isomerase | alpha-D-Glucose 6-phosphate ⇌ D-Fructose 6-phosphate | intracellular | - | - | -
ATP:D-glucose 6-phosphotransferase | ATP + alpha-D-Glucose ⇌ ADP + alpha-D-Glucose 6-phosphate + H+ | intracellular | - | - | -
beta-D-Fructose 1,6-bisphosphate D-glyceraldehyde-3-phosphate-lyase | D-Fructose 1,6-bisphosphate ⇌ Glycerone phosphate + D-Glyceraldehyde 3-phosphate | intracellular | - | - | -
D-Glyceraldehyde-3-phosphate ketol-isomerase | D-Glyceraldehyde 3-phosphate ⇌ Glycerone phosphate | intracellular | - | - | -
D-Glyceraldehyde-3-phosphate:NADP+ oxidoreductase(phosphorylating) | D-Glyceraldehyde 3-phosphate + Orthophosphate + NADP+ ⇌ 3-Phospho-D-glyceroyl phosphate + NADPH + H+ | intracellular | - | - | -
ATP:3-phospho-D-glycerate 1-phosphotransferase | ATP + 3-Phospho-D-glycerate ⇌ ADP + 3-Phospho-D-glyceroyl phosphate | intracellular | - | - | -
2-Phospho-D-glucerate hydro-lyase | 2-Phospho-D-glycerate ⇌ Phosphoenolpyruvate + H2O | intracellular | - | - | -
ATP:pyruvate O2-phosphotransferase | ADP + Phosphoenolpyruvate + H+ → ATP + Pyruvate | intracellular | - | - | -
2.2.1.6 | Pyruvate + Thiamin diphosphate + H+ → 2-(alpha-Hydroxyethyl)thiamine diphosphate + CO2 | intracellular | - | - | -
beta-D-Fructose 1,6-bisphosphate 1-phosphohydrolase | H2O + D-Fructose 1,6-bisphosphate → Orthophosphate + D-Fructose 6-phosphate | intracellular | - | - | -
2-Phospho-D-glycerate 2,3-phosphomutase | 2-Phospho-D-glycerate ⇌ 3-Phospho-D-glycerate | intracellular | - | - | -

Subsystem: Glycolysis / Gluconeogenesis